Organism: Homo sapiens

Steps in order:

1. IKKbeta is activated
Reaction: NGF ligand:p75NTR:Phospho-IRAK1:TRAF6:p62:IKK-beta [plasma membrane] + 4 ATP [cytosol] -> 4 ADP [cytosol] + NGF ligand:p75NTR:Phospho-IRAK1:TRAF6:p62:Phospho-IKK-beta [plasma membrane]
Catalysed by: NGF ligand:p75NTR:Phospho-IRAK1:TRAF6:p62:IKK-beta [plasma membrane], protein serine/threonine kinase activity (active unit: PRKCI) (EC 2.7.11.-)
Atypical PKC isoforms phosphorylate the beta subunit of the IKK complex (on Serines 177 and 181) thereby serving as an IKK kinase. TRAF6 and p62 as well appear to have a role in IKK activation. TRAF6 mediates the assembly of K63-linked poly-Ub chains required for IKK activation. The ubiquitin binding property of p62 may also be relevant in regulating IKK activation.
Where:
  NGF ligand:p75NTR:Phospho-IRAK1:TRAF6:p62:IKK-beta = complex of 2xIKBKB, NGF ligand:p75NTR:Phospho-IRAK1:TRAF6:p62
  2xIKBKB = complex of 2 IKBKB
  NGF ligand:p75NTR:Phospho-IRAK1:TRAF6:p62 = complex of NGF ligand:p75NTR:Phospho-IRAK1:TRAF6, SQSTM1
  NGF ligand:p75NTR:Phospho-IRAK1:TRAF6 = complex of mature NGF homodimer:p75NTR, p-S,T-IRAK1, TRAF6
  mature NGF homodimer:p75NTR = complex of mature beta-NGF homodimer, NGFR
  mature beta-NGF homodimer = complex of 2 NGF
  p-S,T-IRAK1: with O-phospho-L-serine, O-phospho-L-threonine
  NGF ligand:p75NTR:Phospho-IRAK1:TRAF6:p62:Phospho-IKK-beta = complex of mature NGF homodimer:p75NTR, SQSTM1, p-S,T-IRAK1, Phospho-IKK-beta homdimer, TRAF6
  Phospho-IKK-beta homdimer = complex of 2 p-S177,S181-IKBKB
  p-S177,S181-IKBKB: with O-phospho-L-serine at 177, O-phospho-L-serine at 181
PMID: 10022904
Follows, from another pathway: IKK-beta is recruited
Followed by: step 2

2. IKKbeta phosphorylates IkB causing NF-kB to dissociate
Reaction: IkB(alpha):NF-kB complex + 2 ATP -> 2 ADP + NF-kB complex + p-S32,S36-NFKBIA
Compartment: cytosol
Catalysed by: NGF ligand:p75NTR:Phospho-IRAK1:TRAF6:p62:Phospho-IKK-beta [plasma membrane], protein serine/threonine kinase activity (active unit: Phospho-IKK-beta homdimer) (EC 2.7.11.-)
IkB is an inhibitory protein that sequesters NF-kB in the cytoplasm, by masking a nuclear localization signal, located just at the C-terminal end in each of the NF-kB subunits. A key event in NF-kB activation involves phosphorylation of IkB by an IkB kinase (IKK). NGF stimulates the activity of the IkB kinase IKK-beta, and, possibly, IKK-alpha as well. Once IkB is phosphorylated, the IkB:NF-kB complex dissociates.
Where:
  IkB(alpha):NF-kB complex = complex of NFKBIA, NF-kB complex
  NF-kB complex = complex of NFkB1 p50, RELA
  p-S32,S36-NFKBIA: with O-phospho-L-serine at 32, O-phospho-L-serine at 36
PMID: 9252186
Followed by: step 4, step 3

3. NF-kB migrates to the nucleus and turns on transcription
Reaction: NF-kB complex [cytosol] -> NF-kB complex [nucleoplasm]
Once dissociated from IkB, NF-kB moves to the nucleus. Once in the nucleus, NF-kB binds DNA at promoters of target genes. This entails transcription of several genes including the two HLH transcriptional regulators HES1 and HES5. HES1 and HES5 transcription can also be activated via NOTCH signalling. Increased production of HES1 and HES5 reduces the number of primary dendrites and promotes dendrite elongation.
PMID: 15496460
Follows, from another pathway: p-S177,S181-IKKB:IKKA:pUb-NEMO phosphorylates IkB-alpha:NF-kB

4. IkB is ubiquitinated and degraded
Reaction: p-S32,S36-NFKBIA + ubiquitin -> Ubiquitinated phospho-IkB
Compartment: cytosol
Once dissociated from NF-kB, the phosphorylated IkB protein is ubiquitinated at lysines 21 and 22, and degraded by the proteosome (Baldi et al 1996).
Where:
  ubiquitin = any of RPS27A(1-76), UBA52(1-76), UBB(1-76), UBB(77-152), UBB(153-228), UBC(1-76), UBC(77-152), UBC(153-228), UBC(229-304), UBC(305-380), UBC(381-456), UBC(457-532), UBC(533-608), UBC(609-684)
  Ubiquitinated phospho-IkB = complex of p-S32,S36-NFKBIA, ubiquitin
PMID: 8550590

Members (13): IKBKB, IRAK1, NFKB1, NFKBIA, NGF, NGFR, RELA, RPS27A, SQSTM1, TRAF6, UBA52, UBB, UBC

These steps make up the pathway: NF-kB is activated and signals survival
Reactome R-HSA-209560

Part of: p75NTR signals via NF-kB

Upon activation in response to NGF, NF-kB moves to the nucleus, where it turns on genes that promote survival, and triggers the expression of HES1/5 to modulate dendritic growth.
PMID: 16187223